ASE1 (SGD:S000005584)
Organism: Saccharomyces cerevisiae S288C
Type: Gene Ontology causal activity model

Annotated activities:
- ASE1 has microtubule binding [direct assay: PMID 12591913]
- ASE1 acts in spindle midzone assembly [mutant phenotype: PMID 17562791]
- ASE1 acts in mitotic spindle organization [mutant phenotype: PMID 9036857]
- ASE1 acts in microtubule bundle formation [direct assay: PMID 12591913]
- ASE1 acts in septum digestion after cytokinesis [mutant phenotype: PMID 16615892]
- ASE1 acts in initial mitotic spindle pole body separation [genetic interaction: PMID 16688214]
- ASE1 acts in mitotic spindle elongation [genetic interaction: PMID 7559759]
Other statements:
- ASE1 (located in cytoplasm) [high throughput direct assay: PMID 22842922]
- ASE1 (located in microtubule) [high throughput direct assay: PMID 22842922]
- ASE1 (located in mitotic spindle midzone) [direct assay: PMID 7559759]
- ASE1 (located in mitotic spindle) [direct assay: PMID 7559759]
- ASE1 (located in nuclear microtubule) [direct assay: PMID 7559759]